# ACVR2B
Type: protein
Organism: Homo sapiens
Identifier: Q13705
Protein name: Activin receptor type-2B

Targets:
1. ACVR2B up-regulates the activity of ACVR1B by phosphorylation at Thr206. PMID 8622651
2. ACVR2B up-regulates the activity of SMAD2 by phosphorylation. PMID 21966641
3. ACVR2B up-regulates the activity of SMAD3 by phosphorylation. PMID 21966641